Relations of Homo sapiens LIN28B in PhosphoSitePlus, through Pathway Commons

LIN28B has its phosphorylation controlled by PRKCB [PMID 33107691].